1-hexadecanoyl-2-(9Z,12Z-octadecadienoyl)-sn-glycero-3-phosphoethanolamine + H2O = 1-hexadecanoyl-sn-glycero-3-phosphoethanolamine + (9Z,12Z)-octadecadienoate + H(+)
Rhea reaction RHEA:40815

Left side:
- 1-hexadecanoyl-2-(9Z,12Z-octadecadienoyl)-sn-glycero-3-phosphoethanolamine [1-hexadecanoyl-2-(9Z,12Z-octadecadienoyl)-sn-glycero-3-phosphoethanolamine zwitterion]: CHEBI:73008; formula C39H74NO8P, charge 0; SMILES CCCCC/C=C\C/C=C\CCCCCCCC(=O)O[C@H](COC(=O)CCCCCCCCCCCCCCC)COP(=O)([O-])OCC[NH3+]
- H2O [water]: CHEBI:15377; formula H2O, charge 0; SMILES O
Right side:
- 1-hexadecanoyl-sn-glycero-3-phosphoethanolamine [1-hexadecanoyl-sn-glycero-3-phosphoethanolamine zwitterion]: CHEBI:73004; formula C21H44NO7P, charge 0; SMILES CCCCCCCCCCCCCCCC(=O)OC[C@@H](O)COP(=O)([O-])OCC[NH3+]
- (9Z,12Z)-octadecadienoate [linoleate]: CHEBI:30245; formula C18H31O2, charge -1; SMILES CCCCC/C=C\C/C=C\CCCCCCCC(=O)[O-]
- H(+) [hydron]: CHEBI:15378; formula H, charge 1; SMILES [H+]
Reaction SMILES (left to right): [H][C@@](COC(=O)CCCCCCCCCCCCCCC)(COP(=O)([O-])OCC[NH3+])OC(=O)CCCCCCC/C=C\C/C=C\CCCCC.[H]O[H]>>CCCCCCCCCCCCCCCC(=O)OC[C@@H](O)COP(=O)([O-])OCC[NH3+].CCCCC/C=C\C/C=C\CCCCCCCC(=O)[O-].[H+]
Status: approved, chemically balanced.
Specific form of: 1-acyl-2-(9Z,12Z)-octadecadienoyl-sn-glycero-3-phosphoethanolamine + H2O = a 1-acyl-sn-glycero-3-phosphoethanolamine + (9Z,12Z)-octadecadienoate + H(+) (RHEA:40639)

Enzymes curated in Swiss-Prot (42 proteins, 11 organisms):
- Homo sapiens (Human): PLA2G10, Group 10 secretory phospholipase A2 (O15496; physiological direction left-to-right; experimental; PMID:12359733); PLA2G1B, Phospholipase A2 (P04054; physiological direction left-to-right; by similarity); PLA2G4B, Cytosolic phospholipase A2 beta (P0C869; physiological direction left-to-right; experimental; PMID:16617059); PLA2G2A, Phospholipase A2, membrane associated (P14555; physiological direction left-to-right; experimental; PMID:10455175, PMID:10681567, PMID:14998370); PLA2G5, Phospholipase A2 group V (P39877; physiological direction left-to-right; experimental; PMID:14998370); PLAAT3, Phospholipase A and acyltransferase 3 (P53816; physiological direction left-to-right; experimental; PMID:19615464); PLA2G4F, Cytosolic phospholipase A2 zeta (Q68DD2; physiological direction left-to-right; by similarity); PLA2G4D, Cytosolic phospholipase A2 delta (Q86XP0; physiological direction left-to-right; by similarity); PLA2G2F, Group IIF secretory phospholipase A2 (Q9BZM2; physiological direction left-to-right; by similarity); PLAAT2, Phospholipase A and acyltransferase 2 (Q9NWW9; physiological direction left-to-right; experimental; PMID:19615464); PLA2G3, Group 3 secretory phospholipase A2 (Q9NZ20; physiological direction left-to-right; experimental; PMID:12522102, PMID:15863501, PMID:18801741, PMID:23624557); PLA2G2E, Group IIE secretory phospholipase A2 (Q9NZK7; physiological direction left-to-right; experimental; PMID:10681567); PLAAT4, Phospholipase A and acyltransferase 4 (Q9UL19; physiological direction left-to-right; experimental; PMID:19615464); PLA2G2D, Group IID secretory phospholipase A2 (Q9UNK4; physiological direction left-to-right; experimental; PMID:10455175)
- Mus musculus (Mouse): Pla2g2a, Phospholipase A2, membrane associated (P31482; physiological direction left-to-right; by similarity); Pla2g5, Phospholipase A2 group V (P97391; physiological direction left-to-right; by similarity); Pla2g4f, Cytosolic phospholipase A2 zeta (Q50L41; physiological direction left-to-right; experimental; PMID:15866882, PMID:17293613); Pla2g4d, Cytosolic phospholipase A2 delta (Q50L43; physiological direction left-to-right; experimental; PMID:15866882); Pla2g3, Group 3 secretory phospholipase A2 (Q8BZT7; physiological direction left-to-right; experimental; PMID:20424323); Plaat3, Phospholipase A and acyltransferase 3 (Q8R3U1; physiological direction left-to-right; by similarity); Pla2g2e, Group IIE secretory phospholipase A2 (Q9QUL3; physiological direction left-to-right; by similarity); Pla2g10, Group 10 secretory phospholipase A2 (Q9QXX3; physiological direction left-to-right; experimental; PMID:12359733, PMID:21266583); Pla2g2f, Group IIF secretory phospholipase A2 (Q9QZT4; physiological direction left-to-right; experimental; PMID:11877435); Pla2g2d, Group IID secretory phospholipase A2 (Q9WVF6; physiological direction left-to-right; by similarity); Pla2g1b, Phospholipase A2 (Q9Z0Y2; physiological direction left-to-right; by similarity)
- Rattus norvegicus (Rat): Pla2g1b, Phospholipase A2 (P04055; physiological direction left-to-right; experimental; PMID:14998370); Pla2g2a, Phospholipase A2, membrane associated (P14423; physiological direction left-to-right; by similarity); Pla2g5, Phospholipase A2 group V (P51433; physiological direction left-to-right; by similarity); Plaat3, Phospholipase A and acyltransferase 3 (P53817; physiological direction left-to-right; experimental; PMID:19047760); Pla2g10, Group 10 secretory phospholipase A2 (Q9QZT3; physiological direction left-to-right; by similarity)
- Bos taurus (Bovine): PLA2G1B, Phospholipase A2 (P00593; physiological direction left-to-right; by similarity); PLA2G3, Group 3 secretory phospholipase A2 (Q1JPB9; physiological direction left-to-right; by similarity); PLA2G2A, Phospholipase A2, membrane associated (Q56JZ2; physiological direction left-to-right; by similarity)
- Canis lupus familiaris (Dog) (Canis familiaris): PLA2G1B, Phospholipase A2 (P06596; physiological direction left-to-right; by similarity)
- Cavia porcellus (Guinea pig): PLA2G1B, Phospholipase A2 (P43434; physiological direction left-to-right; by similarity); PLA2G2A, Phospholipase A2, membrane associated (P47711; physiological direction left-to-right; by similarity)
- Equus caballus (Horse): PLA2G1B, Phospholipase A2 (P00594; physiological direction left-to-right; by similarity)
- Oryctolagus cuniculus (Rabbit): PLA2G2A, Phospholipase A2, membrane associated (P14422; physiological direction left-to-right; by similarity); PLA2G1B, Phospholipase A2 (Q7M334; physiological direction left-to-right; by similarity)
- Ovis aries (Sheep): PLA2G1B, Phospholipase A2 (P14419; physiological direction left-to-right; by similarity)
- Pongo abelii (Sumatran orangutan) (Pongo pygmaeus abelii): PLAAT3, Phospholipase A and acyltransferase 3 (Q5R611; physiological direction left-to-right; by similarity)
- Sus scrofa (Pig): PLA2G1B, Phospholipase A2, major isoenzyme (P00592; physiological direction left-to-right; by similarity)

Literature: PMID:10681567, PMID:16617059, PMID:12522102, PMID:14998370, PMID:19047760, PMID:15866882, PMID:19615464, PMID:10455175, PMID:17293613
